benzcoprine
Rattus norvegicus, Comparative Toxicogenomics Database, MeSH C020710

Benzcoprine results in decreased expression of mRNA:
- Ptgs2, Tnf (PMID 10418820)

Benzcoprine results in decreased degradation of protein:
- Nfkbia (PMID 10418820)
